Pathway figure: Biosynthetic pathway for ectoines from aspartate in C
Paper: Unravelling the adaptation responses to osmotic and temperature stress in Chromohalobacter salexigens, a bacterium with broad salinity tolerance. Carmen Vargas, et al. Saline Systems. 2008;4:14-14. PMC2553793, F2

Caption: Biosynthetic pathway for ectoines from aspartate in C. salexigens. The solid and dashed lines indicate established and proposed steps, respectively. The enzymes involved are Aspartate kinase (Ask), Aspartate semialdehyde dehydrogenase (Asd), L-diaminobutyric acid transaminase (EctB), L-diaminobutyric acid acetyl transferase (EctA), ectoine synthase (EctC), and ectoine hydroxylase (EctD).
